MNXR164199: tryptamine 4-monooxygenase

Reaction: 4-hydroxytryptamine + an oxidized flavin + H2O = a reduced flavin + O2 + tryptamine
Not balanced or not checked.
Compounds:
- 4-hydroxytryptamine (MNXM1100607; chebi:139069), C10H13N2O, charge 1, SMILES [NH3+]CCC1=CNC2=CC=CC(O)=C12
- an oxidized flavin (MNXM729100; chebi:60531), C12H8N4O2*, charge -1, SMILES [*]N1C2=CC(C)=C(C)C=C2N=C2C(=O)[N-]C(=O)N=C21
- H2O (WATER; mnx:WATER), H2O, charge 0, SMILES [H]O[H]
- a reduced flavin (MNXM728238; chebi:62787), C12H11N4O2*, charge 0, SMILES [*]N1C2=CC(C)=C(C)C=C2NC2=C1NC(=O)NC2=O
- O2 (MNXM735438; chebi:15379), O2, charge 0, SMILES O=O
- tryptamine (MNXM806; chebi:57887), C10H13N2, charge 1, SMILES [NH3+]CCC1=CNC2=CC=CC=C12
EC numbers: 1.14.99.59 (tryptamine 4-monooxygenase)

The same reaction in each source database:
- MetaCyc RXN-19089: tryptamine + a reduced [NADPH-hemoprotein reductase] + dioxygen => 4-hydroxytryptamine + an oxidized [NADPH-hemoprotein reductase] + H2O
